D-Galacturonate Degradation (MetaCyc pathway class)

ModelSEED biochemistry holds 15 reactions in this class.

Broader classes: Sugar Acid Degradation; Sugar Derivative Degradation; Carboxylate Degradation; Secondary Metabolite Degradation; Degradation/Utilization/Assimilation

Pathways whose reactions all fall in this class (3):
- D-galacturonate degradation I (5 reactions)
- D-galacturonate degradation II (6 reactions)
- D-galacturonate degradation III (4 reactions)